ganglioside GD1b(d18:1(4E)/18:0) + H2O = ganglioside GM1 (d18:1(4E)/18:0) + N-acetylneuraminate
Rhea reaction RHEA:48152

Participants:
- ganglioside GD1b(d18:1(4E)/18:0) [β-Gal-(1→3)-β-GalNAc-(1→4)-[α-Neu5Ac-(2→8)-α-Neu5Ac-(2→3)]-β-Gal-(1→4)-β-Glc-(1↔1')-Cer(d18:1/18:0)(2−)]: CHEBI:88231; formula C84H146N4O39, charge -2; SMILES CCCCCCCCCCCCC/C=C/[C@@H](O)[C@H](CO[C@@H]1O[C@H](CO)[C@@H](O[C@@H]2O[C@H](CO)[C@H](O[C@@H]3O[C@H](CO)[C@H](O)[C@H](O[C@@H]4O[C@H](CO)[C@H](O)[C@H](O)[C@H]4O)[C@H]3NC(C)=O)[C@H](O[C@]3(C(=O)[O-])C[C@H](O)[C@@H](NC(C)=O)[C@H]([C@H](O)[C@@H](CO)O[C@]4(C(=O)[O-])C[C@H](O)[C@@H](NC(C)=O)[C@H]([C@H](O)[C@H](O)CO)O4)O3)[C@H]2O)[C@H](O)[C@H]1O)NC(=O)CCCCCCCCCCCCCCCCC
- H2O [water]: CHEBI:15377; formula H2O, charge 0; SMILES O
- ganglioside GM1 (d18:1(4E)/18:0) [ganglioside GM1(1−)]: CHEBI:73110; formula C73H130N3O31, charge -1; SMILES CCCCCCCCCCCCC/C=C/[C@@H](O)[C@H](CO[C@@H]1O[C@H](CO)[C@@H](O[C@@H]2O[C@H](CO)[C@H](O[C@@H]3O[C@H](CO)[C@H](O)[C@H](O[C@@H]4O[C@H](CO)[C@H](O)[C@H](O)[C@H]4O)[C@H]3NC(C)=O)[C@H](O[C@]3(C(=O)[O-])C[C@H](O)[C@@H](NC(C)=O)[C@H]([C@H](O)[C@H](O)CO)O3)[C@H]2O)[C@H](O)[C@H]1O)NC(=O)CCCCCCCCCCCCCCCCC
- N-acetylneuraminate: CHEBI:35418; formula C11H18NO9, charge -1; SMILES CC(=O)N[C@H]1[C@H]([C@H](O)[C@H](O)CO)OC(O)(C(=O)[O-])C[C@@H]1O
Reaction SMILES (left to right): [H][C@@]1([C@H](O)[C@H](O)CO)O[C@@](O[C@H](CO)[C@@H](O)[C@]2([H])O[C@@](O[C@@H]3[C@@H](O)[C@H](O[C@H]4[C@H](O)[C@@H](O)[C@H](OC[C@H](NC(=O)CCCCCCCCCCCCCCCCC)[C@H](O)/C=C/CCCCCCCCCCCCC)O[C@@H]4CO)O[C@H](CO)[C@@H]3O[C@@H]3O[C@H](CO)[C@H](O)[C@H](O[C@@H]4O[C@H](CO)[C@H](O)[C@H](O)[C@H]4O)[C@H]3NC(C)=O)(C(=O)[O-])C[C@H](O)[C@H]2NC(C)=O)(C(=O)[O-])C[C@H](O)[C@H]1NC(C)=O.[H]O[H]>>[H][C@@]1([C@H](O)[C@H](O)CO)O[C@@](O[C@@H]2[C@@H](O)[C@H](O[C@H]3[C@H](O)[C@@H](O)[C@H](OC[C@H](NC(=O)CCCCCCCCCCCCCCCCC)[C@H](O)/C=C/CCCCCCCCCCCCC)O[C@@H]3CO)O[C@H](CO)[C@@H]2O[C@@H]2O[C@H](CO)[C@H](O)[C@H](O[C@@H]3O[C@H](CO)[C@H](O)[C@H](O)[C@H]3O)[C@H]2NC(C)=O)(C(=O)[O-])C[C@H](O)[C@H]1NC(C)=O.[H][C@@]1([C@H](O)[C@H](O)CO)OC(O)(C(=O)[O-])C[C@H](O)[C@H]1NC(C)=O
Status: approved, chemically balanced.

Literature: PMID:12530538
